Organism: Homo sapiens

Regulation collected from pathway and interaction resources:
- AR (Androgen receptor) regulates transcription of [this gene product] [HTRIdb; PMID 20610535]
- ESR2 (Estrogen receptor beta) regulates transcription of [this gene product] [PAZAR; PMID 21235772]
- PRDM14 (PR domain zinc finger protein 14) regulates transcription of [this gene product] [PAZAR, ReMap, DoRothEA confidence B; PMID 20953172]

Intercellular roles and location: transmembrane

Target: TMCO4
Identifier: Q5TGY1
Protein name: Transmembrane and coiled-coil domain-containing protein 4